Reaction: palmitoyl-[acp]:CoA S-palmitoyltransferase
KEGG reaction R10700

Equation
Hexadecanoyl-[acp] + CoA <=> Palmitoyl-CoA + Acyl-carrier protein

Compounds
* CoA (C00010, C21H36N7O16P3S)
* Palmitoyl-CoA (C00154, C37H66N7O17P3S)
* Acyl-carrier protein (C00229, HSR)
* Hexadecanoyl-[acp] (C05764, C16H31OSR)

Substrate-product pairs
* CoA / Palmitoyl-CoA (RC00004)
* Acyl-carrier protein / Hexadecanoyl-[acp] (RC00039)
* Palmitoyl-CoA / Hexadecanoyl-[acp] (RC02727)

Pathways
* Fatty acid biosynthesis (map00061)
* Metabolic pathways (map01100)
* Fatty acid metabolism (map01212)

Enzymes
* fatty-acyl-CoA synthase system (EC 2.3.1.86)
* (EC 2.3.1.-)

Orthologs
* fatty acid synthase subunit beta, fungi type (FAS1, K00668): budding yeast FAS1
* fatty acid synthase, bacteria type (fas, K11533)

Comment
* the last step (acyl-CoA-forming) of fatty-acyl-CoA synthase (ec 2.3.1.86, see R05190, map00061)
